Organism: Fusarium fujikuroi IMI 58289
Core enzymes: NR-PKS

Genes, in cluster order
- fsr1 (CCE67070.1): polyketide synthase Fsr1
- fsr2 (CCE67071.1): methyltransferase Fsr2
- fsr3 (CCE67072.1): FAD-dependent monooxygenase Fsr3
- fsr4 (CCE67073.1): dehydrogenase Fsr4
- fsr5 (CCE67074.1): short-chain dehydrogenase/reductase Fsr5
- fsr6 (CCE67075.1): transcription factor Fsr6

References: PMID 22492438, doi:10.1128/AEM.00823-12

The cluster makes fusarubin (FunBGCs FBGC00245).